ETNK2 (Homo sapiens): relations recorded in Comparative Toxicogenomics Database

ETNK2 is affected by 1,1,1-Trichloro-2-(o-chlorophenyl)-2-(p-chlorophenyl)ethane [PMID 19371625]; 17beta-estradiol [PMID 20106945]; 2,3,7,8-tetrachlorodibenzodioxine [PMID 20106945, 28213091, 32109520, 33387578]; 4,4'-sulfonyldiphenol [PMID 31601247]; O-methyleugenol [PMID 32234424]; Resveratrol [PMID 19371625]; Rosiglitazone [PMID 25572481]; aflatoxin B1 [PMID 19770486, 20106945, 27153756, 30157460]; aldehyde [PMID 25014914]; atrazine [PMID 22378314]; benzo[a]pyrene [PMID 20106945, 22316170, 27901495, 30157460, 32234424]; bisphenol A [PMID 19371625, 25181051, 30903817, 32145629]; butanal [PMID 26079696]; butyric acid [PMID 34581912]; calcitriol [PMID 16002434]; cyclosporin A [PMID 20106945]; doxorubicin [PMID 29803840]; fenofibrate [PMID 25572481]; genistein [PMID 19371625]; lead(0) [PMID 28903495]; paracetamol [PMID 29067470]; pentanal [PMID 26079696]; propanal [PMID 26079696]; silicon dioxide [PMID 34973136]; sulforaphane [PMID 31838189].
ETNK2 is affected by sunitinib [PMID 31533062]; troglitazone [PMID 25572481]; valproic acid [PMID 28001369, 29154799]; zearalenone [PMID 19371625].